A compound

Properties:
Formula: C9H17NO
Exact mass: 155.1310
Mol weight: 155.24

Reactions:
Pelletierine <=> this compound (R05131)
this compound <=> Pseudopelletierine (R08425)

Pathways:
Tropane, piperidine and pyridine alkaloid biosynthesis (map00960)
Biosynthesis of alkaloids derived from ornithine, lysine and nicotinic acid (map01064)
Biosynthesis of secondary metabolites (map01110)

Classification:
Phytochemical compounds > Alkaloids > Alkaloids derived from lysine > Piperidine alkaloids

The compound described above: N-Methylpelletierine
KEGG compound C06184

Cross-references:
CAS: 18747-42-7
PubChem: 8435
ChEBI: 7321
J-GLOBAL: J259.505B
